OptFlux repository model iWV1314: Taurine and hypotaurine metabolism
Organism: an organism that the file does not name
9 reactions and 8 genes.

1. Spontaneous conversion (r984)
   3-sulfino-L-alanine_C3H7NO4S => L-cysteate_C3H7NO5S  (cytosol)

2. Glutamate decarboxylase (r986), EC 4.1.1.15
   L-cysteate_C3H7NO5S => taurine_C2H7NO3S + CO2_CO2  (cytosol)
   Genes: AO090005000539

3. Alpha-ketoglutarate-dependent taurine dioxygenase (r989), EC 1.14.11.17
   oxygen + 2-oxoglutarate_C5H6O5 + taurine_C2H7NO3S => H2S_H2S + aminoacetaldehyde_C2H5NO + succinate_C4H6O4 + CO2_CO2  (cytosol)
   Genes: AO090009000076

4. Alpha-ketoglutarate-dependent taurine dioxygenase (r990), EC 1.14.11.17
   oxygen + 2-oxoglutarate_C5H6O5 + taurine_C2H7NO3S => H2S_H2S + aminoacetaldehyde_C2H5NO + succinate_C4H6O4 + CO2_CO2  (cytosol)
   Genes: AO090003000525

5. Alpha-ketoglutarate-dependent taurine dioxygenase (r992), EC 1.14.11.17
   oxygen + 2-oxoglutarate_C5H6O5 + taurine_C2H7NO3S => H2S_H2S + aminoacetaldehyde_C2H5NO + succinate_C4H6O4 + CO2_CO2  (cytosol)
   Genes: AO090005001496

6. Alpha-ketoglutarate-dependent taurine dioxygenase (r991), EC 1.14.11.17
   oxygen + 2-oxoglutarate_C5H6O5 + taurine_C2H7NO3S => H2S_H2S + aminoacetaldehyde_C2H5NO + succinate_C4H6O4 + CO2_CO2  (cytosol)
   Genes: AO090023000531

7. Glutamate decarboxylase (r987), EC 4.1.1.15
   L-cysteate_C3H7NO5S => taurine_C2H7NO3S + CO2_CO2  (cytosol)
   Genes: AO090003000666

8. Glutamate decarboxylase (r985), EC 4.1.1.15
   L-cysteate_C3H7NO5S => taurine_C2H7NO3S + CO2_CO2  (cytosol)
   Genes: AO090103000342

9. Glutamate decarboxylase (r988), EC 4.1.1.15
   L-cysteate_C3H7NO5S => taurine_C2H7NO3S + CO2_CO2  (cytosol)
   Genes: AO090005000704